Protein folding

Organism: Homo sapiens
Source: Reactome R-HSA-391251; GO: 'de novo' post-translational protein folding (GO:0051084)

Due to the crowded envirnoment within the cell, many proteins must interact with molecular chaperones to attain their native conformation (reviewed in Young et al., 2004). Chaperones recognize and associate with proteins in their non-native state and facilitate their folding by stabilizing the conformation of productive folding intermediates. Chaperones that take part broadly in de novo protein folding, such as the Hsp70s and the chaperonins, facilitate the folding process through cycles of substrate binding and release regulated by their ATPase activity (see Young et al., 2004; Spiess et al., 2004; Bigotti and Clarke, 2008).
Evidence (PubMed): 18395510, 15519848, 15459659

Parent pathway: Metabolism of proteins
Sub-pathways:
- Chaperonin-mediated protein folding
- Post-chaperonin tubulin folding pathway

Participating genes (sub-pathways included) (98): ACTB, AP3M1, ARFGEF2, ARL2, CCNE1, CCNE2, CCT2, CCT3, CCT4, CCT5, CCT6A, CCT6B, CCT7, CCT8, CSNK2A1, CSNK2A2, CSNK2B, DCAF7, FBXL3, FBXL5, FBXO4, FBXO6, FBXW10, FBXW2, FBXW4, FBXW5, FBXW7, FBXW9, FKBP9, GAPDHS, GBA1, GNA11, GNA14, GNA15, GNAQ, GNB1, GNB2, GNB3, GNB4, GNB5, GNG10, GNG11, GNG12, GNG13, GNG2, GNG3, GNG4, GNG5, GNG7, GNG8, GNGT1, GNGT2, HDAC3, KIF13A, KIFC3, LONP2, NOP56, PDCL, PFDN1, PFDN2, PFDN4, PFDN5, PFDN6, RGS11, RGS6, RGS7, RGS9, SKIC2, SPHK1, STAT3, TBCA, TBCB, TBCC, TBCD, TBCE, TCP1, TP53, TUBA1A, TUBA1B, TUBA1C, TUBA3C, TUBA3D, TUBA3E, TUBA4A, TUBA4B, TUBA8, TUBAL3, TUBB1, TUBB2A, TUBB2B, TUBB3, TUBB4A, TUBB4B, TUBB6, USP11, VBP1, WRAP53, XRN2